alpha-Hep-(1->5)-tetra-acylated lipid A (H. pylori) (cpd46741) in ModelSEED biochemistry

formula C97H181N3O32P, charge -1, mass 1932.472; SMILES CCCCCCCCCCCCCCCCCC(=O)O[C@H](CCCCCCCCCCCCC)CC(=O)N[C@H]1[C@H](OC[C@H]2O[C@H](OP(=O)([O-])OCC[NH3+])[C@H](NC(=O)C[C@H](O)CCCCCCCCCCCCCCC)[C@@H](OC(=O)C[C@H](O)CCCCCCCCCCCCC)[C@@H]2O)O[C@H](CO[C@]2(C(=O)[O-])C[C@@H](O)[C@@H](O[C@H]3O[C@H]([C@@H](O)CO)[C@@H](O)[C@H](O)[C@@H]3O)[C@@H]([C@H](O)CO)O2)[C@@H](O)[C@@H]1O; InChIKey SSRCTIGLSYBIEP-FRHKQKJUSA-M

MetaCyc CPD2DNV-14

Formed in:
- ADP-L-glycero-D-manno-heptose + alpha-D-Kdo-(2->6)-tetra-acylated lipid A (H. pylori) <=> ADP + H+ + alpha-Hep-(1->5)-tetra-acylated lipid A (H. pylori) (rxn60144)
Consumed in:
- ADP-L-glycero-D-manno-heptose + alpha-Hep-(1->5)-tetra-acylated lipid A (H. pylori) <=> ADP + H+ + alpha-Hep-(1->3)-alpha-Hep-(1->5)-tetra-acylated lipid A (H. pylori) (rxn57193)